USP12-AS1 (Homo sapiens): relations recorded in Comparative Toxicogenomics Database

USP12-AS1 is affected by aflatoxin B1 [PMID 30157460].